# PABIR3
Organism: Homo sapiens
Identifier: Q6P4D5
Protein name: PABIR family member 1

Regulation collected from pathway and interaction resources:
- hsa-miR-15a-5p targets the mRNA of PABIR3 [miRecords; PMID 18362358]
- hsa-miR-16 targets the mRNA of PABIR3 [miRecords; PMID 18362358]

Intercellular roles and location: intracellular, transmembrane